Curated chemical-gene interactions, Comparative Toxicogenomics Database
Organism: Rattus norvegicus

Effects on cell and tissue processes:
- the compound results in decreased glucose import, in Neuroglia, Cell Line, Tumor (PMID 28741686)
- the compound affects lactate metabolic process, in Neuroglia, Cell Line, Tumor (PMID 28741686)
- [the compound affects lactate metabolic process] which results in decreased abundance of Lactic Acid, in Neuroglia, Cell Line, Tumor (PMID 28741686)
- O-1602 compound inhibits the reaction [[the compound affects lactate metabolic process] which results in decreased abundance of Lactic Acid], in Neuroglia, Cell Line, Tumor (PMID 28741686)

Compound: 4'-methoxy-1-naphthylfenoterol (MeSH C000603500)
